Organism: Escherichia coli K-12 MG1655
General function: cellular response to starvation

Gene Ontology
Function: cellular response to DNA damage stimulus; cellular response to nutrient levels; cellular response to starvation; integral component of plasma membrane

Protein: Inner membrane protein YjiY (yjiY, b4354, UniProt P39396)